Relations of Homo sapiens NOS1 in HumanCyc, through Pathway Commons
Pathway Commons derived these pairs by rule from the database's reactions. Any PMIDs belong to those reactions, and may not test the pair.

NOS1 catalyses a step that follows the step catalysed by ADPRH [PMID 8879752]; SLC3A2 [PMID 8879752]; SLC7A5 [PMID 8879752]; SLC7A6 [PMID 8879752].